Ortholog: nuclear mRNA export protein PCID2/THP1
KEGG ortholog K23801
Symbol: PCID2, THP1

[Functional classification]
  KEGG Orthology (KO) > Brite Hierarchies > Protein families: genetic information processing > Messenger RNA biogenesis
  Messenger RNA biogenesis > Eukaryotic type > mRNA surveillance and transport factors > Transport factors > TREX-2 complex

[Genes in model organisms]
  Homo sapiens (human): PCID2
  Mus musculus (house mouse): Pcid2
  Drosophila melanogaster (fruit fly): PCID2
  Caenorhabditis elegans (nematode): C27F2.10
  Saccharomyces cerevisiae (budding yeast): THP1
  Arabidopsis thaliana (thale cress): EER5
  Rattus norvegicus (rat): Pcid2
  Danio rerio (zebrafish): pcid2
  Schizosaccharomyces pombe (fission yeast): pci2
  Oryza sativa japonica (Japanese rice): 4346949

[Cross-references]
  COG: COG5600
  TC: 3.A.22.1

[References]
  Tzermia M et al. Sequence analysis of a 33.2 kb segment from the left arm of yeast chromosome XV reveals eight known genes and ten new open reading frames including homologues of ABC transporters, inositol phosphatases and human expressed sequence tags. PMID:9178509
  Gallardo M and Aguilera A. A new hyperrecombination mutation identifies a novel yeast gene, THP1, connecting transcription elongation with mitotic recombination. Genetics 157:79-89 (2001)
  Jani D et al. Functional and structural characterization of the mammalian TREX-2 complex that links transcription with nuclear messenger RNA export. Nucleic Acids Res 40:4562-73 (2012) doi:10.1093/nar/gks059
